MNXR103624: RE2141

Reaction: N-retinylidene-N-retinylethanolamine (MNXM114152) = Iso-A2E(9,13-di-cis) (MNXM156893)
Mass and charge balanced.
Compounds:
- N-retinylidene-N-retinylethanolamine (MNXM114152; chebi:71980), C42H58NO, charge 1, SMILES CC1=C(/C=C/C(C)=C/C=C/C2=CC=[N+](CCO)C(/C=C(C)/C=C/C=C(C)/C=C/C3=C(C)CCCC3(C)C)=C2)C(C)(C)CCC1
- Iso-A2E(9,13-di-cis) (MNXM156893; biggM:CE5755), C42H58NO, charge 1, SMILES CC1=C(/C=C/C(C)=C\C=C\C2=CC(/C=C(C)\C=C\C=C(C)\C=C\C3=C(C)CCCC3(C)C)=[N+](CCO)C=C2)C(C)(C)CCC1

The same reaction in each source database:
- BiGG RE2141C (RE2141): Iso-A2E(9,13-di-cis) = N-retinylidene-N-retinylethanolamine
